1,2-Diacyl-sn-glycerol (1-octadecanoyl,2-(9Z)-octadecenoyl, 18:0/18:1(9Z)) (cpd30064) in ModelSEED biochemistry

Formed in:
- H2O + 1-octadecanoyl,2-(9Z)-octadecenoyl-sn-glycerol 3-phosphate <=> Phosphate + 1,2-Diacyl-sn-glycerol (1-octadecanoyl,2-(9Z)-octadecenoyl, 18:0/18:1(9Z)) (rxn34999)
- H2O + Triacylglycerol (18:0/18:1(9Z)/16:0) <=> H+ + Palmitate + 1,2-Diacyl-sn-glycerol (1-octadecanoyl,2-(9Z)-octadecenoyl, 18:0/18:1(9Z)) (rxn35105)
- H2O + Triacylglycerol (18:0/18:1(9Z)/18:0) <=> H+ + ocdca + 1,2-Diacyl-sn-glycerol (1-octadecanoyl,2-(9Z)-octadecenoyl, 18:0/18:1(9Z)) (rxn35106)
- H2O + Triacylglycerol (18:0/18:1(9Z)/18:1(11Z)) <=> H+ + octadecenoate + 1,2-Diacyl-sn-glycerol (1-octadecanoyl,2-(9Z)-octadecenoyl, 18:0/18:1(9Z)) (rxn35107)
- H2O + Triacylglycerol (18:0/18:1(9Z)/18:1(9Z)) <=> H+ + 1,2-Diacyl-sn-glycerol (1-octadecanoyl,2-(9Z)-octadecenoyl, 18:0/18:1(9Z)) + octadecenoate (18:1(9Z)) (rxn35108)
- H2O + Triacylglycerol (18:0/18:1(9Z)/18:3(5Z,9Z,12Z)) <=> H+ + 1,2-Diacyl-sn-glycerol (1-octadecanoyl,2-(9Z)-octadecenoyl, 18:0/18:1(9Z)) + pinolenic acid (18:3(5Z,9Z,12Z)) (rxn35109)
- H2O + Triacylglycerol (18:0/18:1(9Z)/18:4(5Z,9Z,12Z,15Z)) <=> 1,2-Diacyl-sn-glycerol (1-octadecanoyl,2-(9Z)-octadecenoyl, 18:0/18:1(9Z)) + coniferonic acid (18:4(5Z,9Z,12Z,15Z)) (rxn35110)
Consumed in:
- Palmitoyl-CoA + 1,2-Diacyl-sn-glycerol (1-octadecanoyl,2-(9Z)-octadecenoyl, 18:0/18:1(9Z)) <=> CoA + Triacylglycerol (18:0/18:1(9Z)/16:0) (rxn34811)
- octadecanoyl-CoA + 1,2-Diacyl-sn-glycerol (1-octadecanoyl,2-(9Z)-octadecenoyl, 18:0/18:1(9Z)) <=> CoA + Triacylglycerol (18:0/18:1(9Z)/18:0) (rxn34812)
- 1,2-Diacyl-sn-glycerol (1-octadecanoyl,2-(9Z)-octadecenoyl, 18:0/18:1(9Z)) + (11Z)-octadecenoyl-coa <=> CoA + Triacylglycerol (18:0/18:1(9Z)/18:1(11Z)) (rxn34813)
- Oleoyl-CoA + 1,2-Diacyl-sn-glycerol (1-octadecanoyl,2-(9Z)-octadecenoyl, 18:0/18:1(9Z)) <=> CoA + Triacylglycerol (18:0/18:1(9Z)/18:1(9Z)) (rxn34814)
- 1,2-Diacyl-sn-glycerol (1-octadecanoyl,2-(9Z)-octadecenoyl, 18:0/18:1(9Z)) + pinolenyl-coa <=> CoA + Triacylglycerol (18:0/18:1(9Z)/18:3(5Z,9Z,12Z)) (rxn34815)
- 1,2-Diacyl-sn-glycerol (1-octadecanoyl,2-(9Z)-octadecenoyl, 18:0/18:1(9Z)) + coniferonyl-coa <=> CoA + Triacylglycerol (18:0/18:1(9Z)/18:4(5Z,9Z,12Z,15Z)) (rxn34816)
- H2O + 1,2-Diacyl-sn-glycerol (1-octadecanoyl,2-(9Z)-octadecenoyl, 18:0/18:1(9Z)) <=> H+ + 1-monoacylglycerol (18:0) + octadecenoate (18:1(9Z)) (rxn34871)
- ATP + 1,2-Diacyl-sn-glycerol (1-octadecanoyl,2-(9Z)-octadecenoyl, 18:0/18:1(9Z)) <=> ADP + H+ + 1-octadecanoyl,2-(9Z)-octadecenoyl-sn-glycerol 3-phosphate (rxn34880)
- 1,2-Diacyl-sn-glycerol (1-octadecanoyl,2-(9Z)-octadecenoyl, 18:0/18:1(9Z)) + 1-(11Z)-octadecenoyl,2-hexadecanoyl-sn-glycerol 3-phosphate <=> 1-octadec-11-enoyl-sn-glycerol 3-phosphate + Triacylglycerol (18:0/18:1(9Z)/16:0) (rxn35039)
- 1,2-Diacyl-sn-glycerol (1-octadecanoyl,2-(9Z)-octadecenoyl, 18:0/18:1(9Z)) + 1-(9Z)-octadecenoyl,2-hexadecanoyl-sn-glycerol 3-phosphate <=> 1-octadec-9-enoyl-sn-glycerol 3-phosphate + Triacylglycerol (18:0/18:1(9Z)/16:0) (rxn35040)
- 1,2-Diacyl-sn-glycerol (1-octadecanoyl,2-(9Z)-octadecenoyl, 18:0/18:1(9Z)) + 1-hexadecanoyl,2-(11Z)-octadecenoyl-sn-glycerol 3-phosphate <=> 1-hexadecanoyl-sn-glycerol 3-phosphate + Triacylglycerol (18:0/18:1(9Z)/18:1(11Z)) (rxn35041)
- 1,2-Diacyl-sn-glycerol (1-octadecanoyl,2-(9Z)-octadecenoyl, 18:0/18:1(9Z)) + 1-(11Z)-octadecenoyl,2-(11Z)-octadecenoyl-sn-glycerol 3-phosphate <=> 1-octadec-11-enoyl-sn-glycerol 3-phosphate + Triacylglycerol (18:0/18:1(9Z)/18:1(11Z)) (rxn35042)
- 1,2-Diacyl-sn-glycerol (1-octadecanoyl,2-(9Z)-octadecenoyl, 18:0/18:1(9Z)) + 1-(9Z)-octadecenoyl,2-(11Z)-octadecenoyl-sn-glycerol 3-phosphate <=> 1-octadec-9-enoyl-sn-glycerol 3-phosphate + Triacylglycerol (18:0/18:1(9Z)/18:1(11Z)) (rxn35043)
- 1-Hexadecanoyl-2-(9Z-octadecenoyl)-sn-glycero-3-phosphate + 1,2-Diacyl-sn-glycerol (1-octadecanoyl,2-(9Z)-octadecenoyl, 18:0/18:1(9Z)) <=> 1-hexadecanoyl-sn-glycerol 3-phosphate + Triacylglycerol (18:0/18:1(9Z)/18:1(9Z)) (rxn35044)
- 1,2-Diacyl-sn-glycerol (1-octadecanoyl,2-(9Z)-octadecenoyl, 18:0/18:1(9Z)) + 1-octadecanoyl,2-(9Z)-octadecenoyl-sn-glycerol 3-phosphate <=> 1-octadecanoyl-sn-glycerol 3-phosphate + Triacylglycerol (18:0/18:1(9Z)/18:1(9Z)) (rxn35045)
- 1,2-Diacyl-sn-glycerol (1-octadecanoyl,2-(9Z)-octadecenoyl, 18:0/18:1(9Z)) + 1-(11Z)-octadecenoyl,2-(9Z)-octadecenoyl-sn-glycerol 3-phosphate <=> 1-octadec-11-enoyl-sn-glycerol 3-phosphate + Triacylglycerol (18:0/18:1(9Z)/18:1(9Z)) (rxn35046)
- 1,2-Diacyl-sn-glycerol (1-octadecanoyl,2-(9Z)-octadecenoyl, 18:0/18:1(9Z)) + 1,2-di-(9Z)-octadecenoyl-sn-glycerol 3-phosphate <=> 1-octadec-9-enoyl-sn-glycerol 3-phosphate + Triacylglycerol (18:0/18:1(9Z)/18:1(9Z)) (rxn35047)
- CDPethanolamine + 1,2-Diacyl-sn-glycerol (1-octadecanoyl,2-(9Z)-octadecenoyl, 18:0/18:1(9Z)) <=> CMP + H+ + phosphatidylethanolamine (18:0/18:1(9Z)) (rxn35161)